Curated chemical-gene interactions, Comparative Toxicogenomics Database
Organism: Homo sapiens

The compound results in increased expression of mRNA:
- CDKN1C, EGR1, HMOX1, PECAM1, PPARG (PMID 19625696)

The compound results in decreased expression of mRNA:
- BCL2A1, HHIP (PMID 19625696)

The compound results in decreased expression of protein:
- MYC (PMID 19625696)

Interactions in context:
- the compound results in decreased expression of and results in decreased secretion of KLK3 protein (PMID 15141018)
- the compound results in decreased phosphorylation of and results in decreased activity of MAPK1 protein (PMID 19625696)
- the compound results in decreased phosphorylation of and results in decreased activity of MAPK3 protein (PMID 19625696)

Compound: methaneselenol (MeSH C019003)
